EC 3.4.21.115: infectious pancreatic necrosis birnavirus Vp4 peptidase (BRENDA)
Reaction: cleaves the (Ser/Thr)-Xaa-Ala-/-(Ser/Ala)-Gly motif in the polyprotein NH2-pVP2-VP4-VP3-COOH of infectious pancreatic necrosis virus at the pVP2-VP4 and VP4-VP3 junctions
Class: Hydrolases > Acting on peptide bonds (peptidases) > Serine endopeptidases
Synonyms: avian infectious busrsal disease birnavirus Vp4 endopeptidase, blotched snakehead birnavirus endopeptidase, Drosophila X virus Vp4 protease, equine arterivirus serine peptidase, infectious pancreatic necrosis birnavirus Vp4 protease, NS, NS protease, S50.001, VP4

Protein:
- Blotched snakehead virus, Drosophila X virus, Infectious bursal disease virus, infectious pancreatic necrosis virus [Lee 2006, Gorbalenya 2004, Manning 1990]
- MABV strain Y-6, isolated from yellowtail Seriola quinqueradiata with ascites; marine birnavirus [Imajoh 2007]
- Q2PBR5 (residue 619-830); Tellina virus 1 [Chung 2011]
- Q703G9; infectious pancreatic necrosis virus [Petit 2000]
- Q703G9 (IPNV, Aquabirnavirus); infectious pancreatic necrosis virus [Lee 2007]
- Q8AZM0; Blotched snakehead virus [Feldman 2006]

Natural substrates and products:
- polyprotein of BSNV + H2O -> pVP2 + VP3 + VP4; Blotched snakehead virus, Infectious bursal disease virus, infectious pancreatic necrosis virus, Drosophila X virus [Lee 2006, Gorbalenya 2004, Feldman 2006]
- polyprotein of IPNV + H2O -> pVP2 + VP3 + VP4 (the viral NS protease is active and cleaves the polyprotein when it is expressed in Escherichia coli); infectious pancreatic necrosis virus [Manning 1990]

Substrates and products:
- acyl-enzyme complex for intermolecular self-cleavage reaction determined by crystallization, conserved overall structure of VP4 determined despite of only 20% sequence identity between different VP4 proteins; infectious pancreatic necrosis virus [Lee 2007]
- cleavage sites of the MABV polyprotein at the pVP2-VP4 junction determined, VP4 protease activity determined, expression patterns of pVP2, VP4 and VP3 in four infected cell lines shown, VP4 protease activity determined; marine birnavirus [Imajoh 2007]
- NH2-pVP2-X-VP4-VP3-COOH + H2O -> pVP2 + peptide X + VP4 + VP3 (VP4 is encoded as part of the 1114-residue long segment A polyprotein NH2-pVP2-X-VP4-VP3-COOH. It cleaves after amino acid residue positions 512, 618, and 830 to yield capsid precursor protein pVP2, peptide X, VP4 itself, and ribonucleoprotein VP3. Additional cleavage sites were found at the C-terminal side of amino acids 451, 492, and 499 within the pVP2 region); Tellina virus 1 [Chung 2011]
- polyprotein of IPNV + H2O cleaves at the (Ser/Thr)-X-Ala-/-(Ser/Ala)-Gly motif, -/- = cleavage site; products: pVP2 + VP3 + VP4; infectious pancreatic necrosis virus [Petit 2000]

Specific activity:
- first identification of an acyl-enzyme complex for a Ser/Lys dyad protease, catalytic mechanism and substrate recognition indicated; infectious pancreatic necrosis virus [Lee 2007]

Source tissue:
- cell culture; Blotched snakehead virus, infectious pancreatic necrosis virus [Lee 2006, Feldman 2006, Manning 1990]
- cell culture (VP4 protease activity studied in the cell lines CHSE-214 and RSBK-2 that are susceptible to MABV infection, cell lines FHM and EPC resistant to MABV infection included as a control, infection of cell cultures with MABV at a multiplicity of infection of 0.1, respectively); marine birnavirus [Imajoh 2007]

Post-translational modification:
- proteolytic modification (large polyprotein NH2-pVP2-VP4-VP3-COOH processed through its own protease, VP4 required to release the proteins pVP2 and VP3); infectious pancreatic necrosis virus [Lee 2007]
- proteolytic modification (specific enzymatic cleavages yield mature virus proteins); marine birnavirus [Imajoh 2007]
- proteolytic modification self-cleavage of IPNV VP4 at the pVP2-VP4 and VP4-VP3 junctions; infectious pancreatic necrosis virus [Petit 2000]

Variants:
- D537Q mutant with wild-type activity; infectious pancreatic necrosis virus [Petit 2000]
- D585I mutant with wild-type activity; infectious pancreatic necrosis virus [Petit 2000]
- D595L mutant with wild-type activity; infectious pancreatic necrosis virus [Petit 2000]
- D601S mutant with wild-type activity; infectious pancreatic necrosis virus [Petit 2000]
- D644I mutant with wild-type activity; infectious pancreatic necrosis virus [Petit 2000]
- D660G/D661S mutant with wild-type activity; infectious pancreatic necrosis virus [Petit 2000]
- D672N mutant with wild-type activity; infectious pancreatic necrosis virus [Petit 2000]
- D693L reduced activity for the VP4-VP3 junction; infectious pancreatic necrosis virus [Petit 2000]
- H547S reduced activity for the VP4-VP3 junction; infectious pancreatic necrosis virus [Petit 2000]
- H681F (amino acid substitutions generated in VP4 of MABV by site-directed mutagenesis); marine birnavirus [Imajoh 2007]
- H697L reduced activity for the VP4-VP3 junction; infectious pancreatic necrosis virus [Petit 2000]
- H704S mutant with wild-type activity; infectious pancreatic necrosis virus [Petit 2000]
- I543G (amino acid substitutions generated in VP4 of MABV by site-directed mutagenesis); marine birnavirus [Imajoh 2007]
- K674A (two recombinant constructs VP4_524-716-K674A and VP4_514-716-K674A generated by site-directed mutagenesis); infectious pancreatic necrosis virus [Lee 2007]
- K674D (amino acid substitutions generated in VP4 of MABV by site-directed mutagenesis); marine birnavirus [Imajoh 2007]
- P774Z (18 residues removed from the C-terminus); Blotched snakehead virus [Feldman 2006]
- S633A no enzyme activity; infectious pancreatic necrosis virus [Petit 2000]
- S633C 40% reduction of VP2-VP4 cleavage, 80% reduction of VP4-VP3 cleavage; infectious pancreatic necrosis virus [Petit 2000]
- S633P (amino acid substitutions generated in VP4 of MABV by site-directed mutagenesis); marine birnavirus [Imajoh 2007]
- S633Q no enzyme activity; infectious pancreatic necrosis virus [Petit 2000]
- S633T no enzyme activity; infectious pancreatic necrosis virus [Petit 2000]
- V686Q (amino acid substitutions generated in VP4 of MABV by site-directed mutagenesis); marine birnavirus [Imajoh 2007]

Subunits:
- x * 24745, calculated from amino acid sequence; Tellina virus 1 [Chung 2011]

Molecular weight:
- 20500 Da (recombinant protein VP4_524-716-K674A (VP4hex), 194 residues long, theoretical isoelectric point of 4.3 estimated); infectious pancreatic necrosis virus [Lee 2007]
- 21700 Da (recombinant protein VP4_514-716-K674A (VP4tri), 204 residues long, theoretical isoelectric point of4.5 estimated); infectious pancreatic necrosis virus [Lee 2007]
- 240000 Da (SDS-PAGE, single band of VP4, same size of VP4 in all analyzed cell lines); marine birnavirus [Imajoh 2007]
- 24745 Da (x * 24745, calculated from amino acid sequence); Tellina virus 1 [Chung 2011]
- 28500 Da (SDS-PAGE); Blotched snakehead virus, infectious pancreatic necrosis virus [Lee 2006, Manning 1990]

pI:
- 9.9 (calculated from amino acid sequence); Tellina virus 1 [Chung 2011]

Crystal structure:
- a truncated variant with 18 residues removed from the C-terminal; Blotched snakehead virus [Lee 2006, Feldman 2006]
- two crystal structures of the IPNV VP4 protease solved from two different crystal symmetries, refinement to 2.2 A resolution reveals the acyl-enzyme complex formed with an internal VP4 cleavage site, substrate binding pockets S1, S3, S5, and S6 identified, conserved overall structure of VP4 determined by three-dimensional alignments; infectious pancreatic necrosis virus [Lee 2007]
- VP4 with the C-terminus binding into its own active site forming an intramolecular (cis) acyl-enzyme complex, hanging drop vapor diffusion method, using 21% (w/v) PEG8000 and 0.55 M ammonium sulfate; Tellina virus 1 [Chung 2011]

Cloning:
- expressed in Escherichia coli strain BL21-DE3 using the pET-41b vector; marine birnavirus [Imajoh 2007]
- expressed in Escherichia coli Tuner (DE3) cells; Tellina virus 1 [Chung 2011]
- expressed in Escherichia coli Tuner (DE3) cells using the pET-24a vector, two recombinant constructs generated by site-directed mutagenesis of the IPNV VP4 protease analyzed; infectious pancreatic necrosis virus [Lee 2007]
- expression in Escherichia coli; Blotched snakehead virus [Lee 2006, Feldman 2006]
- expression in Escherichia coli JM107; infectious pancreatic necrosis virus [Manning 1990]
- wild-type IPNA and truncated forms, expressed in Escherichia coli; infectious pancreatic necrosis virus [Petit 2000]

Purification:
- ammonium sulfate fractionation and size-exclusion chromatography; Blotched snakehead virus [Feldman 2006]
- eluted from SDS-PAGE gel; infectious pancreatic necrosis virus [Manning 1990]
- gel filtration, native and recombinant proteins; marine birnavirus, infectious pancreatic necrosis virus [Imajoh 2007, Lee 2007]
- Ni-NTA column chromatography, SP-Sepharose column chromatography, and Sephacryl S-100 gel filtration; Tellina virus 1 [Chung 2011]
- two chromatography steps to homogeneity; Blotched snakehead virus [Lee 2006]

Names used:
- avian infectious busrsal disease birnavirus Vp4 endopeptidase; Infectious bursal disease virus [Gorbalenya 2004]
- blotched snakehead birnavirus endopeptidase; Blotched snakehead virus [Gorbalenya 2004]
- Drosophila X virus Vp4 protease; Drosophila X virus [Gorbalenya 2004]
- infectious pancreatic necrosis birnavirus Vp4 protease; infectious pancreatic necrosis virus, marine birnavirus [Gorbalenya 2004, Imajoh 2007, Lee 2007]
- NS; infectious pancreatic necrosis virus [Petit 2000]
- NS protease; infectious pancreatic necrosis virus [Manning 1990]
- S50.001 Merops ID; infectious pancreatic necrosis virus [Petit 2000]
- VP4; infectious pancreatic necrosis virus, Blotched snakehead virus, marine birnavirus, Tellina virus 1 [Petit 2000, Lee 2006, Gorbalenya 2004, Feldman 2006, Imajoh 2007, Lee 2007, Chung 2011]

References:
[Petit 2000] Petit, S.; Lejal, N.; Huet, J.C.; Delmas, B. Active residues and viral substrate cleavage sites of the protease of the birnavirus infectious pancreatic necrosis virus (2000), J. Virol., 74, 2057-2066.
[Lee 2006] Lee, J.; Feldman, A.R.; Delmas, B.; Paetzel, M. Expression, purification and crystallization of a birnavirus-encoded protease, VP4, from blotched snakehead virus (BSNV) (2006), Acta Crystallogr. Sect. F, F62, 353-356.
[Gorbalenya 2004] Gorbalenya, A.E.; Mundt, E. Birnavirus VP4 processing endopeptidase (2004), Handbook of Proteolytic Enzymes (Barrett, A. J. , Rawlings, N. D. , Woessner, J. F. , eds. )Academic Press, 2, 1995-1998.
[Feldman 2006] Feldman, A.R.; Lee, J.; Delmas, B.; Paetzel, M. Crystal structure of a novel viral protease with a serine/lysine catalytic dyad mechanism (2006), J. Mol. Biol., 358, 1378-1389.
[Manning 1990] Manning, D.S.; Leong, J.C. Expression in Escherichia coli of the large genomic segment of infectious pancreatic necrosis virus (1990), Virology, 179, 16-25.
[Imajoh 2007] Imajoh, M.; Goto, T.; Oshima, S. Characterization of cleavage sites and protease activity in the polyprotein precursor of Japanese marine aquabirnavirus and expression analysis of generated proteins by a VP4 protease activity in four distinct cell lines (2007), Arch. Virol., 152, 1103-1114.
[Lee 2007] Lee, J.; Feldman, A.R.; Delmas, B.; Paetzel, M. Crystal structure of the VP4 protease from infectious pancreatic necrosis virus reveals the acyl-enzyme complex for an intermolecular self-cleavage reaction (2007), J. Biol. Chem., 282, 24928-24937.
[Chung 2011] Chung, I.Y.; Paetzel, M. Crystal structure of a viral protease intramolecular acyl-enzyme complex: insights into cis-cleavage at the VP4/VP3 junction of Tellina birnavirus (2011), J. Biol. Chem., 286, 12475-12482.